HOS2 (SGD:S000003162)
Organism: Saccharomyces cerevisiae S288C
Type: Gene Ontology causal activity model

Annotated activities:
- HOS2 has histone deacetylase activity [direct assay: PMID 11711434]
- HOS2 acts causally upstream of or within positive regulation of translation [mutant phenotype: PMID 38783136]
- HOS2 acts in negative regulation of meiotic nuclear division [mutant phenotype: PMID 11711434]
- HOS2 acts in positive regulation of stress-activated MAPK cascade [mutant phenotype: PMID 18487345]
- HOS2 acts in regulation of DNA-templated transcription [mutant phenotype: PMID 19379692]
- HOS2 has zinc ion binding [automatically integrated combinatorial: PMID 30358795]
Other statements:
- HOS2 (located in cytoplasm) [high throughput direct assay: PMID 22842922]
- HOS2 (located in nuclear periphery) [direct assay: PMID 25817432]
- HOS2 (located in nucleus) [high throughput direct assay: PMID 22842922]
- HOS2 (part of Rpd3L-Expanded complex) [high throughput direct assay: PMID 19040720]
- HOS2 (part of Set3 complex) [direct assay: PMID 11711434]